Regulon: BirA regulon
Species: Idiomarina loihiensis L2TR
Database: RegPrecise 3
Biological process: Biotin biosynthesis
Effector: Biotin
Regulator family: BirA
Regulator locus tag: IL2003
Regulog: BirA - Alteromonadales
Regulator type: Transcription factor
Regulation mode: repressor
Size: 5 genes in 2 operons
Method: comparative genomics reconstruction; positions are relative to the first gene's start codon

Regulated operons:
Operon bioA
  Site: cTGTcAAta-(15)-acTTTACAA at -45 (score 6.6)
  bioA (IL1325): Adenosylmethionine-8-amino-7-oxononanoate aminotransferase (EC 2.6.1.62)
Operon bioB-bioF-bioC-bioD
  Site: TTGTAAAgt-(15)-taTTgACAg at -89 (score 6.6)
  bioB (IL1324): Biotin synthase (EC 2.8.1.6)
  bioF (IL1323): 8-amino-7-oxononanoate synthase (EC 2.3.1.47)
  bioC (IL1322): Biotin biosynthesis protein BioC
  bioD (IL1321): Dethiobiotin synthetase (EC 6.3.3.3)
